Organism: Mus musculus

Receptors in cell-cell communication lists:
Cd8a (T-cell surface glycoprotein CD8 alpha chain): listed by CellChatDB v2; MHC-I signalling; cell-cell contact; KEGG: mmu04514
Cd8b1: listed by CellChatDB v2; MHC-I signalling; cell-cell contact; KEGG: mmu04514

Ligand: H2-M10.6